C1c-C2y:*-*:C5a+C6a+O1a-C2y+C7x+O1a; C5a-C2y:*-*:C1c+C1c+O5a-C1y+C2y+O1a; C6a-C7x:O6a+*-*+O7x:C1c+O6a-C2y+O6a; O1a-O7x:*-C7x:C1c-C1y
KEGG reaction class RC02793 (atom-type changes at the reaction centre, the different atoms and the matched atoms)

[Substrate-product pairs]
3-Dehydro-L-gulonate 6-phosphate / L-Ascorbate 6-phosphate

[Reactions]
L-Ascorbate 6-phosphate + H2O <=> 3-Dehydro-L-gulonate 6-phosphate (R07677)

[Pathways]
Ascorbate and aldarate metabolism (rn00053)
Metabolic pathways (rn01100)
Microbial metabolism in diverse environments (rn01120)

[Orthologs]
L-ascorbate 6-phosphate lactonase [EC:3.1.1.-] (K03476)
